Caption: Energy pathways in mammalian cells. Metabolic pathways involved in energy production in mammalian cells. OXPHOS is the most efficient pathway for ATP production. However, glycolysis in aerobic conditions has been reported in cancer (where pyruvate is mainly fermented in lactate) and in ESCs (where the pentose phosphate pathway is more active).
Paper: Metabolo-epigenetics: the interplay of metabolism and epigenetics during early germ cells development†. Roxane Verdikt, et al. Biol Reprod. 2021 Sep;105(3):616-624. PMC8444669, F1
Pathway figure: Metabolo-epigenetics: the interplay of metabolism and epigenetics during early germ cells development†
